B-cell antigen receptor complex-associated protein alpha chain (gene CD79A, UniProt P40293, BMDBP02590)

Organism: Bos taurus
Type: enzyme
General function: Involved in protein binding
Specific function: Required in cooperation with CD79B for initiation of the signal transduction cascade activated by binding of antigen to the B-cell antigen receptor complex (BCR) which leads to internalization of the complex, trafficking to late endosomes and antigen presentation. Also required for BCR surface expression and for efficient differentiation of pro- and pre-B-cells. Stimulates SYK autophosphorylation and activation. Binds to BLNK, bringing BLNK into proximity with SYK and allowing SYK to phosphorylate BLNK. Also interacts with and increases activity of some Src-family tyrosine kinases. Represses BCR signaling during development of immature B-cells (By similarity).

Associated metabolites:
L-Tyrosine